SynGO synapse annotation of Kif17
Organism: Mus musculus
Type: Gene Ontology causal activity model
Rationale: Figure 1g: confocal imaging of immunofluorescence labeling for KIF17 and PSD-95 (DLG4) in cultured neurons from mice showed extensive co-localization (but not with presynaptic marker VGLUT1).. Experimental description: M&M: "Primary Neuron Culture The day before the experiment, the coverslips were coated with a poly-L-lysine solution, washed with sterilized deionized water, and dried before use. The brains of C57BL/6 mice (P0-P1) were dissected, and the tissue was mechanically minced and treated with 0.25% trypsin (37°C, 5% CO2) for 10 min." antibody for confocal: anti-KIF17 (Proteintech, Wuhan, China; Cat No. 14615-1-AP)

Annotated activities:
1. activity of Kif17 [PMID 35678994]
   occurs in: postsynapse [PMID 35678994]

Gene products: Kif17